Prdm1 (MGI:MGI:99655)
Organism: Mus musculus
Type: Gene Ontology causal activity model

Annotated activities:
- Prdm1 has histone deacetylase binding [direct assay: PMID 18845144]
- Prdm1 acts causally upstream of or within cardiac septum development [mutant phenotype: PMID 25807483]
- Prdm1 acts causally upstream of or within morphogenesis of a branching structure [mutant phenotype: PMID 24821700]
- Prdm1 acts causally upstream of or within in utero embryonic development [mutant phenotype: PMID 15750184]
- Prdm1 acts causally upstream of or within eye photoreceptor cell development [mutant phenotype: PMID 20463215]
- Prdm1 acts causally upstream of or within negative regulation of B cell proliferation [direct assay: PMID 18845144]
- Prdm1 acts causally upstream of or within germ cell development [genetic interaction: PMID 19578360]
- Prdm1 acts causally upstream of or within intestinal epithelial cell development [mutant phenotype: PMID 21670299]
- Prdm1 acts causally upstream of or within eye photoreceptor cell development (occurs in retina; results in development of eye photoreceptor cell) [mutant phenotype: PMID 20463215]
- Prdm1 acts causally upstream of or within aorta development [mutant phenotype: PMID 25807483]
- Prdm1 acts causally upstream of or within artery morphogenesis [genetic interaction: PMID 24821700]
- Prdm1 acts causally upstream of or within retinal bipolar neuron differentiation [mutant phenotype: PMID 28199486]
- Prdm1 acts causally upstream of or within regulation of transcription by RNA polymerase II (occurs in cellular_component; occurs in retinal bipolar neuron; input Tmem215; input Gsg1; input Trnp1; input Slitrk6) [mutant phenotype: PMID 28199486]
- Prdm1 acts causally upstream of or within coronary vasculature development [mutant phenotype: PMID 25807483]
- Prdm1 acts causally upstream of or within maternal placenta development (results in development of placenta) [mutant phenotype: PMID 15750184]
- Prdm1 acts causally upstream of or within kidney development [mutant phenotype: PMID 27002738]
- Prdm1 acts causally upstream of or within trophoblast giant cell differentiation (occurs in extraembryonic component) [mutant phenotype: PMID 22987638]
- Prdm1 acts causally upstream of or within not positive regulation of B cell differentiation [direct assay: PMID 18845144]
- Prdm1 acts causally upstream of or within cell fate commitment (occurs in primordial germ cell of yolk sac) [mutant phenotype: PMID 15750184]
- Prdm1 acts causally upstream of or within post-embryonic development [mutant phenotype: PMID 21670299]
- Prdm1 acts causally upstream of or within negative regulation of transcription by RNA polymerase II (input Prdm1) [direct assay: PMID 18845144]
- Prdm1 acts causally upstream of or within regulation of cell population proliferation [mutant phenotype: PMID 24821700]
- Prdm1 acts causally upstream of or within heart valve development [mutant phenotype: PMID 25807483]
- Prdm1 acts causally upstream of or within embryonic placenta development (results in development of extraembryonic component) [mutant phenotype: PMID 15750184]
- Prdm1 acts causally upstream of or within negative regulation of lipopolysaccharide-mediated signaling pathway [direct assay: PMID 18845144]
- Prdm1 acts causally upstream of or within sebum secreting cell proliferation [direct assay: PMID 16901790]
- Prdm1 acts causally upstream of or within ventricular septum development [mutant phenotype: PMID 25807483]
- Prdm1 acts causally upstream of or within positive regulation of gene expression [direct assay: PMID 18622394]
- Prdm1 acts causally upstream of or within positive regulation of B cell differentiation [direct assay: PMID 18845144]
- Prdm1 acts causally upstream of or within negative regulation of gene expression [mutant phenotype: PMID 21670299]
- Prdm1 acts causally upstream of or within negative regulation of transcription by RNA polymerase II (input Vsx2) [direct assay: PMID 20463215]
- Prdm1 has protein binding; input Prdm1 [physical interaction: PMID 18845144]
- Prdm1 has sequence-specific DNA binding [direct assay: PMID 18845144]
Other statements:
- Prdm1 (located in cytoplasm) [direct assay: PMID 18845144]
- Prdm1 (located in nucleus (part of hair follicle cell; part of hair follicle)) [direct assay: PMID 16901790]
- Prdm1 (located in nucleus) [direct assay: PMID 18845144]